Ibuprofen
Daphnia magna, Comparative Toxicogenomics Database, MeSH D007052

Ibuprofen results in increased expression of mRNA:
- PTGR1 (PMID 16827938)
